Curated chemical-gene interactions, Comparative Toxicogenomics Database
Organism: organism not stated

The compound results in decreased activity of protein:
- ALOX5 (PMID 15935457)

Interactions in context:
- the compound inhibits the reaction [Peroxynitrous Acid results in increased nitrosation of ALOX5 protein] (PMID 12388339)

Compound: zileuton (MeSH C063449)
